Organism: Mus musculus
Source: PhosphoSitePlus regulatory sites

Modified sites with a known effect (1):
- T69 phosphorylation: ALLSWLLtRDSGAIL | domain HSR | function: molecular association, regulation | process: transcription, induced | protein binding: CDK9 (induced); CBP (induced); BRD4 (induced) | note: recruits Brd4 | PMID 26216992

Protein: Aire (autoimmune regulator)
Protein type: Transcription factor
UniProt: Q9Z0E3
